Protein: TLR4 (toll like receptor 4)
Species: Homo sapiens
Database: PhosphoSitePlus regulatory sites
Protein type: Membrane protein, integral; Receptor, misc.
UniProt: O00206

Modified sites with a known effect (3):
- Y674 phosphorylation: YGRGENIyDAFVIYS | domain TIR | function: molecular association, regulation; phosphorylation | process: transcription, induced | protein binding: IRAK1 (disrupted); MYD88 (disrupted) | note: IRAK1 short form | PMID 17392283
- Y680 phosphorylation: IYDAFVIySSQDEDW | domain TIR | function: molecular association, regulation; phosphorylation | process: transcription, induced | protein binding: IRAK1 (disrupted); MYD88 (disrupted) | note: IRAK1 short form | PMID 17392283
- R812 dimethylation: HIFWRRLrKALLDGK | process: transcription, induced | note: IFN-?  production in TLR4-/-BMDM cells | PMID 34583098
